One subsystem of Staphylococcus aureus N315 (BioModels MODEL2007150001), a genome-scale metabolic model of Staphylococcus aureus: 3 reactions and 1 gene.
The model assigns no subsystems; reactions are grouped by the KEGG pathway of their KEGG reaction, so a group may be only a fragment of its pathway.

1. D-threo-2,4-diaminopentanoate:NADP+ oxidoreductase(phosphorylating), EC 1.4.1.12
   (2R,4S)-2,4-Diaminopentanoate + NADP+ + H2O ⇌ 2-Amino-4-oxopentanoic acid + NADPH + Ammonia + H+  (cytosol)

2. D-Ornithine:2-oxoglutarate aminotransferase, EC 2.6.1.21
   D-Ornithine + 2-Oxo acid ⇌ 5-Amino-2-oxopentanoic acid + D-Amino acid  (cytosol)
   Genes: SA1571

3. D-Arginine:2-oxoglutarate aminotransferase, EC 2.6.1.21
   D-Arginine + 2-Oxo acid ⇌ 5-Guanidino-2-oxopentanoate + D-Amino acid  (cytosol)
   Genes: SA1571

Subsystem: D-Arginine and D-ornithine metabolism